Pathway figure: Visualization of the metabolites and proteins in biochemical pathway maps related to carbohydrate metabolism and energy metabolism in developing qingke seeds
Paper: Integrated Metabolomics and Proteomics Analyses of the Grain-Filling Process and Differences in the Quality of Tibetan Hulless Barleys. Yanrong Pang, et al. Plants (Basel). 2025 Jul;14(13). PMC12251650, F6

Caption: Visualization of the metabolites and proteins in biochemical pathway maps related to carbohydrate metabolism and energy metabolism in developing qingke seeds. Z score fold change values are shown on a color scale that is proportional to the abundance of each metabolite and protein. 3.2.1.20, maltase-glucoamylase; 3.2.1.26, beta-fructofuranosidase; 4.1.2.13, fructose-bisphosphate aldolase; 1.2.1.12, glyceraldehyde 3-phosphate dehydrogenase; 2.7.2.3, phosphoglycerate kinase; 5.4.2.12, 2,3-bisphosphoglycerate-independent phosphoglycerate mutase; 4.2.1.11, phosphopyruvate hydratase; 2.7.1.40, pyruvate kinase; 4.2.1.3, aconitate hydratase; 1.1.1.42, isocitrate dehydrogenase; 6.2.1.4, 6.2.1.5, succinyl-CoA synthetase alpha subunit; 1.3.5.1, succinate dehydrogenase; 4.2.1.2, fumarate hydratase; 1.1.5.4, malate dehydrogenase; 2.7.1.1, hexokinase; PGM, phosphoglucomutase; AGPase, ADP-glucose pyrophosphorylase; 2.7.7.9, UDP-glucose pyrophosphorylase; CslF6, cellulose synthase-like F6; CslF10, cellulose synthase-like F10; SS, starch synthase; SBE, starch branching enzyme
